Reaction: ATP + L-2-Aminoadipate <-> Diphosphate + L-2-Aminoadipate adenylate (SABIO-RK)

Saccharomyces cerevisiae: L-2-aminoadipate reductase (EC 1.2.1.95), LYS2 (P07702). Source: Lysine biosynthesis in Saccharomyces cerevisiae: mechanism of alpha-aminoadipate reductase (Lys2) involves posttranslational phosphopantetheinylation by Lys5 (PMID 10320345).
  - L-2-Aminoadipate + ATP => L-2-Aminoadipate adenylate + Diphosphate; recombinant; pH 8.8, 37 °C; Km(L-2-Aminoadipate) 0.00047 M, kcat 41.67 s^-1, concentration(unknown compound) 1.92e-08 M, kcat/Km(L-2-Aminoadipate) 8.833e+04 M^-1 s^-1, concentration(Diphosphate) 0.001 M, concentration(ATP) 0.005 M